Relations of Homo sapiens BCAT1 in Recon X, through Pathway Commons
The pairs below are inferred automatically from reactions and complexes. Any citations are for those, not for the pair itself.

BCAT1 catalyses a step that follows the step catalysed by ABCA1 [PMID 200, 6933702, 9165094, 10574970, 14770309, 14770310 and 1 more]; ABCD1 [PMID 6933702, 9165094, 14598172]; ACE2 [PMID 6933702, 9165094, 10969042, 11815627]; ASNS [PMID 2564390, 2886907, 6933702, 9165094]; CAD [PMID 6933702, 9165094]; CNDP2 [PMID 964683, 4074331, 6933702, 9165094]; CTPS2 [PMID 6933702, 9165094]; DPEP1 [PMID 964683, 4074331, 6933702, 9165094]; FASN [PMID 911815, 4424886, 4441366, 5099217, 6933702, 8329439 and 10 more]; FTCD [PMID 6933702, 9165094, 12815595]; GFPT1 [PMID 1460020, 6933702, 9165094, 10198162, 11842094]; GFPT2 [PMID 1460020, 6933702, 9165094, 10198162, 11842094]; GMPS [PMID 6933702, 9165094]; GOT1 [PMID 2225456, 3346220, 6930651, 6933702, 7113743, 7460273 and 4 more]; GPT [PMID 1931970, 6933702, 9119391, 9165094, 9866202, 11863375 and 2 more]; GPT2 [PMID 6933702, 9165094, 9866202, 11863375, 16489927]; HACD1 [PMID 6933702, 8602861, 8661012, 9165094, 10395894, 10721716 and 1 more]; HACD2 [PMID 6933702, 8602861, 8661012, 9165094, 10395894, 10721716 and 1 more]; HIBCH [PMID 1968061, 6933702, 9165094]; IDH1 [PMID 319948, 894284, 3003502, 4436326, 5114531, 6933702 and 5 more]; IDH2 [PMID 11969, 319948, 894284, 3003502, 4436326, 5114531 and 2 more]; KYAT1 [PMID 6933702, 8908429, 9165094, 10559215, 10756023, 13357462 and 1 more]; LAP3 [PMID 1908238, 1931152, 6933702, 9165094]; NADSYN1 [PMID 6933702, 9165094]; NME1 [PMID 1968061, 3511062, 6933702, 9165094].
BCAT1 catalyses a step that follows the step catalysed by NME1-NME2 [PMID 1968061, 3511062, 6933702, 9165094]; NME2 [PMID 1968061, 3511062, 6933702, 9165094]; NME3 [PMID 1968061, 3511062, 6933702, 9165094]; NME4 [PMID 1968061, 3511062, 6933702, 9165094]; NME5 [PMID 1968061, 3511062, 6933702, 9165094]; NME6 [PMID 1968061, 3511062, 6933702, 9165094]; NME7 [PMID 1968061, 3511062, 6933702, 9165094]; OPLAH [PMID 6933702, 9165094, 9751079]; OXSM [PMID 911815, 6933702, 9165094, 11004451, 11078698, 11311135 and 2 more]; PKLR [PMID 1968061, 3511062, 6933702, 9165094]; PKM [PMID 1968061, 3511062, 6933702, 9165094]; PPAT [PMID 6933702, 8106516, 8380692, 9108165, 9165094]; PSAT1 [PMID 6933702, 9165094, 12633500, 16141215]; SLC13A3 [PMID 6933702, 9165094, 10099705, 10794676]; SLC1A1 [PMID 6933702, 9165094, 14530974]; SLC1A2 [PMID 6933702, 9165094, 14530974]; SLC1A4 [PMID 6933702, 9165094, 11824937, 14502423]; SLC1A6 [PMID 6933702, 9165094, 14530974]; SLC1A7 [PMID 6933702, 9165094, 14530974]; SLC25A11 [PMID 4687397, 6933702, 8597574, 9165094, 14598172, 16141215 and 3 more]; SLC25A12 [PMID 6933702, 9165094, 14598172]; SLC25A13 [PMID 6933702, 9165094, 14598172]; SLC25A18 [PMID 6933702, 9165094, 14598172]; SLC25A20 [PMID 6933702, 9165094, 10823827]; SLC25A21 [PMID 6933702, 9165094, 11083877, 16141215].
BCAT1 catalyses a step that follows the step catalysed by SLC25A22 [PMID 6933702, 9165094, 14598172]; SLC38A1 [PMID 1348489, 1376926, 6933702, 7534987, 8954799, 9165094 and 9 more]; SLC38A4 [PMID 1348489, 1376926, 6933702, 7534987, 8954799, 9165094 and 9 more]; SLC3A2 [PMID 200, 1348489, 1376926, 6933702, 7534987, 8954799 and 16 more]; SLC43A1 [PMID 6933702, 9165094, 12930836, 14624363, 15659399]; SLC43A2 [PMID 6933702, 9165094, 12930836, 14624363, 15659399]; SLC6A14 [PMID 1348489, 1376926, 6933702, 7534987, 8954799, 9165094 and 12 more]; SLC7A1 [PMID 1348489, 1376926, 6933702, 7534987, 8954799, 9165094 and 9 more]; SLC7A2 [PMID 1348489, 1376926, 6933702, 7534987, 8954799, 9165094 and 9 more]; SLC7A3 [PMID 1348489, 1376926, 6933702, 7534987, 8954799, 9165094 and 9 more]; SLC7A5 [PMID 6933702, 9165094, 12634921, 14770309, 14770310, 19035290]; SLC7A6 [PMID 6933702, 9165094, 11546643, 14770309, 14770310, 18195088]; SLC7A7 [PMID 6933702, 9165094, 11546643, 18195088]; SLC7A8 [PMID 200, 6933702, 9165094, 10574970, 14770309, 14770310 and 1 more]; SLC7A9 [PMID 6933702, 9165094, 12739169].
BCAT1 catalyses a step that precedes the step catalysed by ABCA1 [PMID 200, 6933702, 9165094, 10574970, 14770309, 14770310 and 1 more]; ACE2 [PMID 6933702, 9165094, 10969042, 11815627]; BBOX1 [PMID 6933702, 9165094, 9753662]; CNDP2 [PMID 964683, 4074331, 6933702, 9165094]; DPEP1 [PMID 964683, 4074331, 6933702, 9165094]; FASN [PMID 4424886, 4441366, 5099217, 6933702, 8329439, 9165094 and 4 more]; FPGS [PMID 1409616, 6933702, 8662720, 9165094, 10777604, 16141215]; GAD1 [PMID 1924293, 6933702, 8088791, 9165094, 10673368, 14691540 and 3 more]; GAD2 [PMID 1924293, 6933702, 8088791, 9165094, 10673368, 14691540 and 3 more]; GCLC [PMID 6933702, 7826375, 9165094, 9675072, 10515893, 10733484 and 3 more]; GCLM [PMID 6933702, 7826375, 9165094, 9675072, 10515893, 10733484 and 3 more]; GLUL [PMID 6933702, 8551033, 9165094, 9359847, 16141215, 16267323 and 2 more]; GOT1 [PMID 2225456, 3346220, 6930651, 6933702, 7113743, 7460273 and 4 more]; GPT [PMID 1931970, 6933702, 9119391, 9165094, 9866202, 11863375 and 2 more]; GPT2 [PMID 6933702, 9165094, 9866202, 11863375, 16489927]; HIBCH [PMID 1968061, 6933702, 9165094]; KYAT1 [PMID 6933702, 8908429, 9165094, 10559215, 10756023, 13357462 and 1 more]; LAP3 [PMID 1908238, 1931152, 6933702, 9165094]; LGSN [PMID 6933702, 9165094]; NME1 [PMID 1968061, 3511062, 6933702, 9165094]; NME1-NME2 [PMID 1968061, 3511062, 6933702, 9165094]; NME2 [PMID 1968061, 3511062, 6933702, 9165094]; NME3 [PMID 1968061, 3511062, 6933702, 9165094]; NME4 [PMID 1968061, 3511062, 6933702, 9165094]; NME5 [PMID 1968061, 3511062, 6933702, 9165094].
BCAT1 catalyses a step that precedes the step catalysed by NME6 [PMID 1968061, 3511062, 6933702, 9165094]; NME7 [PMID 1968061, 3511062, 6933702, 9165094]; PKLR [PMID 1968061, 3511062, 6933702, 9165094]; PKM [PMID 1968061, 3511062, 6933702, 9165094]; PLOD1 [PMID 6933702, 9165094]; PLOD3 [PMID 6933702, 9165094]; PSAT1 [PMID 6933702, 9165094, 12633500, 16141215]; SLC13A3 [PMID 6933702, 9165094, 10099705, 10794676]; SLC17A6 [PMID 6933702, 8632143, 9165094, 11432869, 11698620, 12151341 and 3 more]; SLC17A7 [PMID 6933702, 8632143, 9165094, 11001057, 11432869, 11698620 and 5 more]; SLC17A8 [PMID 6933702, 8632143, 9165094, 11432869, 11698620, 12151341 and 4 more]; SLC25A11 [PMID 6933702, 9165094, 14598172]; SLC25A12 [PMID 6933702, 9165094, 10369257, 10642534, 11566871, 12602510 and 6 more]; SLC25A13 [PMID 6933702, 9165094, 10369257, 10642534, 11566871, 12602510 and 6 more]; SLC25A18 [PMID 6933702, 9165094, 11897791, 14598172, 15592994, 16141215 and 1 more]; SLC25A21 [PMID 6933702, 9165094, 11083877]; SLC25A22 [PMID 6933702, 9165094, 11897791, 14598172, 15592994, 16141215 and 1 more]; SLC3A1 [PMID 6933702, 9165094, 10958334, 11546643, 18195088, 19184091]; SLC3A2 [PMID 200, 6933702, 7358676, 9165094, 10574970, 11417227 and 7 more]; SLC43A1 [PMID 6933702, 9165094, 12930836, 14624363, 15659399]; SLC43A2 [PMID 6933702, 9165094, 12930836, 14624363, 15659399]; SLC7A11 [PMID 6933702, 7358676, 9165094, 11417227, 14770310, 15151999 and 1 more]; SLC7A5 [PMID 6933702, 9165094, 12634921, 14770309, 14770310, 19035290]; SLC7A6 [PMID 6933702, 9165094, 14770309, 14770310]; SLC7A8 [PMID 200, 6933702, 9165094, 10574970, 14770309, 14770310 and 1 more].
BCAT1 catalyses a step that precedes the step catalysed by SLC7A9 [PMID 6933702, 9165094, 10958334, 11546643, 12739169, 18195088 and 1 more]; TMLHE [PMID 627563, 6933702, 9165094, 11431483, 11802770].
BCAT1 controls consumption of 2-oxoglutarate(2-) [PMID 6933702, 9165094, 16141215]; 3-methyl-2-oxobutanoate [PMID 6933702, 9165094]; 3-methyl-2-oxovalerate [PMID 6933702, 9165094]; 4-methyl-2-oxopentanoate [PMID 6933702, 9165094]; L-glutamate(1-) [PMID 6933702, 9165094]; L-isoleucine [PMID 6933702, 9165094]; L-leucine [PMID 6933702, 9165094]; L-valine [PMID 6933702, 9165094].
BCAT1 controls production of 2-oxoglutarate(2-) [PMID 6933702, 9165094]; 3-methyl-2-oxobutanoate [PMID 6933702, 9165094]; 3-methyl-2-oxovalerate [PMID 6933702, 9165094, 16141215]; 4-methyl-2-oxopentanoate [PMID 6933702, 9165094, 16141215]; L-glutamate(1-) [PMID 6933702, 9165094, 16141215]; L-isoleucine [PMID 6933702, 9165094]; L-leucine [PMID 6933702, 9165094]; L-valine [PMID 6933702, 9165094].